Pentahomomethionine
KEGG compound C17229
Also called: L-Pentahomomethionine

[Properties]
  Formula: C10H21NO2S
  Exact mass: 219.1293
  Mol weight: 219.35

[Reactions]
  2-Oxo-9-methylthiononanoic acid + L-Amino acid <=> Pentahomomethionine + 2-Oxo acid (R08643, EC 2.6.1.-)
  Pentahomomethionine + 2 [Reduced NADPH---hemoprotein reductase] + 2 Oxygen <=> 8-Methylthiooctanaldoxime + 2 [Oxidized NADPH---hemoprotein reductase] + CO2 + 3 H2O (R08674, EC 1.14.14.42)

[Pathways]
  2-Oxocarboxylic acid metabolism (map01210)

[Cross-references]
  PubChem: 96023637
  ChEBI: 50713
  KNApSAcK: C00007652
  J-GLOBAL: J2.806.127G
